NrtR - Cyanobacteria
Cyanobacteria, RegPrecise 3

Biological process: NAD biosynthesis
Effector: Adenosine diphosphate ribose
Regulator family: NrtR
Regulator type: Transcription factor
Regulation mode: repressor
Genomes: Synechocystis sp. PCC 6803 (4 genes); Cyanothece sp. PCC 8801 (5 genes); Cyanothece sp. ATCC 51142 (5 genes); Nostoc sp. PCC 7120 (5 genes); Thermosynechococcus elongatus BP-1 (5 genes); Trichodesmium erythraeum IMS101 (2 genes); Cyanothece sp. PCC 7425 (5 genes); Microcystis aeruginosa NIES-843 (4 genes)
Most common sites: TTTTGGTAAAAACTACTATAA, TTTTGGTGAAATCTACTATAA, TTAAAGTAATAATTACCATAA, TTATGGTAGTTTTAACTATAA, TTATGGTAAAAACAACTATAA, TTTTGGTAAGATCAACTATAA

Regulated gene orthologs, most conserved first:
- nadA (Quinolinate synthetase (EC 4.1.99.-)): 8 of 8 genomes (sll0622, PCC8801_0787, cce_3716, all4673, null, Tery_2446, Cyan7425_4975, MAE_32960)
- nadE (NAD synthetase (EC 6.3.1.5)): 7 of 8 genomes (slr1691, PCC8801_0268, cce_2756, alr2485, tlr1180, Cyan7425_2239, MAE_34920)
- pncB (Nicotinate phosphoribosyltransferase (EC 2.4.2.11)): 6 of 8 genomes (PCC8801_0271, cce_2759, alr2482, tlr1177, Tery_0318, Cyan7425_2236)
- nadD (Nicotinate-nucleotide adenylyltransferase (EC 2.7.7.18)): 6 of 8 genomes (PCC8801_0270, cce_2758, alr2483, tlr1178, Cyan7425_2237, MAE_34940)
- nrtR (Nudix-related transcriptional regulator NrtR): 6 of 8 genomes (PCC8801_0269, cce_2757, alr2484, tlr1179, Cyan7425_2238, MAE_34930)
- nadM (Nicotinamide-nucleotide adenylyltransferase, NadM family (EC 2.7.7.1) / ADP-ribose pyrophosphatase (EC 3.6.1.13)): 1 of 8 genomes (slr0787)
- nadV (Nicotinamide phosphoribosyltransferase (EC 2.4.2.12)): 1 of 8 genomes (slr0788)
